Activation, Pregnane-X receptor, NR1I2 leads to Decreased, insulin-induced gene 1 (INSIG1) protein activity
Key event relationship 3365, AOP-Wiki
Upstream event: Activation, Pregnane-X receptor, NR1I2
Downstream event: Decreased, insulin-induced gene 1 (INSIG1) protein activity

Taxa (evidence): mammals (high)
Life stages: All life stages (moderate)
Sex: Unspecific (high)

Part of:
- Activation, Pregnane-X receptor, NR1I2 leads to increased plasma low-density lipoprotein (LDL) cholesterol via increased cholesterol synthesis (AOP 545)
- Activation, Pregnane-X receptor, NR1I2 leads to increased plasma low-density lipoprotein (LDL) cholesterol via increased PCSK9 protein expression (AOP 548)

Description:
Pregnane X receptor (PXR) is a nuclear receptor that, once activated, binds to Retinoid X receptor (RXR), resulting in regulation of target genes, with an important role in maintenance of lipid homeostasis by affecting rates of glucose synthesis, cholesterol synthesis, lipid synthesis, and lipid uptake (Lv et al. 2022). Increased Pregnane X Receptor (PXR) activation results in decreased insulin-induced gene 1 (INSIG1) protein activity, suggested through destabilization of the INSIG1 protein (Karpale et al. 2021; Itkonen et al. 2023), resulting in increased lipid synthesis.

Evidence collection:
This Key Event Relationship was developed as part of an Environmental Protection Agency effort to represent putative AOPs from peer-reviewed literature which were heretofore unrepresented in the AOP-Wiki. Itkonen et al. (2023) focused on identifying Adverse Outcome Pathways that linked PXR activation to increased level of plasma low-density lipoprotein (LDL) cholesterol through review of existing literature, and provided initial network analysis.
Cited empirical studies are focused on PXR gene activity and resulting decreased INSIG1 gene and protein expression in mammals, in support of development of AOP 545 for Itkonen et al. (2023) content.
Authors of KER 3365 did a further evaluation of published peer-reviewed literature to provide additional evidence in support of the key event relationship.

Biological plausibility:
Pregnane X receptor (PXR) and Insulin-induced gene 1 (INSIG1) have been studied in a variety of gene-knockout, toxicant and diet studies designed to disrupt maintenance of lipid homeostasis in laboratory mammals. The relationship between Pregnane X receptor (PXR) and Insulin-induced gene 1 (INSIG1) is plausible but in need of further study as both loci have important roles in regulation of cholesterol synthesis, but several studies showed activation of PXR led to increased expression of INSIG1, the opposite direction from the mechanism predicted by the adverse outcome pathway (Roth et al. 2008; Zhou et al. 2009; Knebel et al. 2019).

Empirical evidence:
Species | Duration | Dose | Activation Pregnane-X receptor? | Decreased INSIG1 activity? | Summary | Citation
Rat (Rattus norvegicus) | 28 days | 250, 1250, 5000 mg/kg diet Hexabromo-cyclododecane (HBCD). | yes | yes | Male and female rats at all doses had statistically significant increase in PXR gene expression, leading to dose-dependent INSIG1 gene expression, with statistically significant decrease at 5000 mg/kg diet. | Farmahin et al. (2019)
Mouse (Mus musculus) | 16 weeks | 60% calories from fat (High fat diet) for 15 weeks, 50 mg/kg pregnenolone-16α-carbonitrile. | yes | yes | 6 week old C57BL/6 N mice had statistically significant increase in PXR gene expression, leading to statistically significant decrease in INSIG1 gene expression. | Karpale et al. (2021)
Mouse (Mus musculus) | 28 days | 5 percent diet ethanol. | yes | yes | Adult 8 week old male C57BL/6 J mice showed statistically significant increase in PXR gene expression, leading to statistically significant decrease in INSIG1 gene expression. | Huang et al. (2022)

Known modulating factors:
Modulating Factor (MF) | MF Specification | Effect(s) on the KER | Reference(s)
| | |

Taxonomic applicability:
Life Stage: All life stages.
Sex: Applies to both males and females.
Taxonomic: Primarily studied in humans and laboratory rodents.

References:
Farmahin, R., Gannon, A.M., Gegne, R., Rowan-Carrol, A., Kuo, B., Williams, A., Curran, I., and Yauk, C.L. 2019. Hepatic transcriptional dose-response analysis of male and female Fischer rats exposed to hexabromocyclododecane. Food and Chemical Toxicology 133: 110262.
Huang, X., Yang, S., Sun, J., Li, X., Zhou, S.-Y., Shi, J.-S., Liu, J., and Wu, Q. 2022. Transcriptome Analysis of Protection by Dendrobium nobile Alkaloids (DNLA) against Chronic Alcoholic Liver Injury in Mice. Biomedicines 10: 2800.
Itkonen, A., Hakkola, J., and Rysa, J. 2023. Adverse outcome pathway for pregnane X receptor‑induced
Hypercholesterolemia. Archives of Toxicology 97: 2861–2877.
Karpale, M. Karajamaki, A.J., Kummu, O., Gylling, H., Hyotylainen, T., Oresic, M., Tolonen, A., Hautajarvi, H., Savolainen, M.J., Ala-Korpela, M., Hukkanen, J., and Hakkola, J. 2021. Activation of pregnane X receptor induces atherogenic lipids and PCSK9 by a SREBP2-mediated mechanism. British Journal of Pharmacology 178: 2461–2481.
Knebel C., Buhrke T., Sussmuth R., Lampen, A., Marx-Stoelting, P., and Braeuning, A. 2019. Pregnane X receptor mediates steatotic effects of propiconazole and tebuconazole in human liver cell lines. Archives of Toxicology 93:1311–1322.
Lv, Y., Luo, Y.-Y., Ren, H.-W., Li, C.-J., Xiang, Z.-X., and Luan, Z.L. 2022. The role of pregnane X receptor (PXR) in substance metabolism. Frontiers in Endocrinology 13: 959902.
Roth, A., Looser, R., Kaufmann, M., Blattler, S.M., Rencurel, F., Huang, W., Moore, D.D., and Meyer, U.A. 2008. Regulatory cross-talk between drug metabolism and lipid homeostasis: Constitutive androstane receptor and pregnane X receptor increase Insig-1 expression. Molecular Pharmacology 73: 1282–1289.
Zhou C., King N., Chen K.Y., and Breslow JL. 2009. Activation of PXR induces hypercholesterolemia in wild-type and accelerates atherosclerosis in apoE deficient mice. Journal of Lipid Research 50(10): 2004–2013.
NOTE: Italics indicate edits from John Frisch October 2024.